Organism: Homo sapiens
Category: Metabolite Pathway / Metabolic

Description:
Ritiometan is a drug that is not metabolized by the human body as determined by current research and biotransformer analysis. Ritiometan passes through the liver and is then excreted from the body mainly through the kidney.

Proteins:
Solute carrier organic anion transporter family member 1B1 (SLCO1B1, Q9Y6L6)

Compounds and other labels in the diagram:
Liver

References:
PMID 29126136, PMID 10358072, PMID 10601278, PMID 10644574

Pathway: Ritiometan Drug Metabolism (SMP0130717, PW132385)